One subsystem of Bordbar2011_TissueSpecific-Hepatocyte_MetabolicNetwork (BioModels MODEL1111070001), a genome-scale metabolic model of Homo sapiens: 5 reactions and 1 gene.

- 3 H+ + hexadecanoate (n-C16:0) + Malonyl-CoA + 2 NADPH => CO2 + CoA + H2O + 2 NADP+ + octadecanoate (n-C18:0) in the cytoplasm. fatty acid synthase (n-C18:0) (EC 2.3.1.85), encoded by NM_004104.4.
- Eicosanoate (n-C20:0) + 3 H+ + Malonyl-CoA + 2 NADPH => CO2 + CoA + docosanoate (n-C22:0) + H2O + 2 NADP+ in the cytoplasm. fatty acid synthase (n-C22:0), encoded by NM_004104.4.
- Acetyl-CoA + 2 H+ + Malonyl-CoA + 2 NADPH => Butyrate + CO2 + 2 CoA + 2 NADP+ in the cytoplasm. fatty acid synthase (n-C6:0), encoded by NM_004104.4.
- Butyrate + 3 H+ + Malonyl-CoA + 2 NADPH => CO2 + CoA + H2O + Hexanoate + 2 NADP+ in the cytoplasm. fatty acid synthase (n-C6:0), encoded by NM_004104.4.
- 3 H+ + Hexanoate + Malonyl-CoA + 2 NADPH => CO2 + CoA + H2O + 2 NADP+ + octanoate in the cytoplasm. fatty acid synthase (n-C8:0), encoded by NM_004104.4.

Subsystem: Fatty acid elongation